Connections between the cAMP/PKA pathway and virulence-related functions in C
The cAMP/Protein Kinase A Pathway Regulates Virulence and Adaptation to Host Conditions in Cryptococcus neoformans. Mélissa Caza, et al. Front Cell Infect Microbiol. 2019;9:212. PMC6592070, F3

Connections between the cAMP/PKA pathway and virulence-related functions in C. neoformans. A variety of functions act at the cell surface to sense potential signals of relevance to mammalian hosts. These include iron sensing via the high affinity uptake system (Cft1-Cfo1), the ESCRT pathway and master iron regulator Cir1. The ESCRT pathway also participates in the pH-response RIM pathway. In response to alkaline pH, Rim101 is phosphorylated by PKA, cleaved by the protease Rim13, and relocalized to the nucleus where it regulates the expression of genes involved in cell wall remodeling. The cAMP/PKA and HOG pathways have opposing influences on capsule formation. In presence of glucose, cAMP activates PKA, which in turns phosphorylate the transcription factor Nrg1 that promotes expression of capsule synthesis gene and represses transcription of PBS2 and HOG1. Capsule enlargement requires increase mitochondrial oxidative phosphorylation activity, which generate increase of reactive oxygen species (ROS). ROS triggers Hog1 activation via its phosphorylation by Pbs2. Phosphorylated Hog1 translocates to the nucleus and reduces capsule biosynthesis by potentially accelerating mRNA degradation. The cAMP/PKA and RIM pathways as well as GPCR Gpr5 are required for titan cell elaboration.

Candidate Homo sapiens genes, from OCR of the figure and alias matching: CIRSR, NRG1, ROS1
